Curated chemical-gene interactions, Comparative Toxicogenomics Database
Organism: Mus musculus

Interactions in context:
- the compound binds to and results in decreased activity of NR1I2 protein (PMID 33049310)
- the compound binds to and results in decreased activity of PPARG protein (PMID 33049310)

Compound: Equilin (MeSH D004857)
